microRNA: hsa-miR-95-3p
Species: Homo sapiens
Database: miRTarBase
Content: experimentally tested microRNA to target interactions; genes are those of the organism named

Repressed targets with strong evidence (5):
- CCND1 (cyclin D1): Luciferase reporter assay, qRT-PCR, Western blot (site CGUUGA, CCAACA); PMID 25971210
- CDKN1A (cyclin dependent kinase inhibitor 1A): Immunohistochemistry, Luciferase reporter assay, qRT-PCR, Western blot; PMID 27698442
- CEBPD (CCAAT enhancer binding protein delta): qRT-PCR, Western blot, Luciferase reporter assay; PMID 26165303
- CELF2 (CUGBP Elav-like family member 2): Luciferase reporter assay, qRT-PCR, Western blot; Luciferase reporter assay,  (site CCGUUGAA); PMID 24530415, 26165303
- SNX1 (sorting nexin 1): Luciferase reporter assay, Western blot, Reporter assay (site AUGGUACAGUUACACCGUUGAU, AUGGUACAGUUACACGCAACUU); PMID 21427358

Weak evidence from HITS-CLIP, PMID 23824327 (1):
- MRM3 (mitochondrial rRNA methyltransferase 3)

Weak evidence from PAR-CLIP, PMID 23446348 (1):
TMEM245

Weak evidence from PAR-CLIP, PMID 23592263 (1):
NSD2

Weak evidence from PAR-CLIP, PMID 24398324 (1):
- DGS2 (DiGeorge syndrome/velocardiofacial syndrome complex 2)

Weak evidence from PAR-CLIP, PMID 27292025 (4):
CANX, DUSP8, NXPH3, TMEM33
